Automatic matches of the figure's words to Homo sapiens gene names (unchecked): MAPK8, MAPK12, MAPK14, TP53, MAPK11, BAX, SMC2, MAPK9, MAPK10, SMPD2, MAPK1, NGF, MAPK3, MAPK13

Caption: Schematic presentation of the signaling pathways involved in CAPE-induced apoptotic pathway in C6 glioma cells. The effect of CAPE on the MAPKs signaling triggering activation of NGF/p75NTR/JNK and p53 dependent apoptosis, which induces the N-SMase/ceramide up-regulation and increases an apoptosis cascade.
Paper: Activation of neutral-sphingomyelinase, MAPKs, and p75 NTR-mediating caffeic acid phenethyl ester–induced apoptosis in C6 glioma cells. Tsui-Hwa Tseng, et al. J Biomed Sci. 2014;21(1):61-61. PMC4227122, Figure 7
Pathway figure: Schematic presentation of the signaling pathways involved in CAPE-induced apoptotic pathway in C6 glioma cells
